Enzyme: linamarin synthase
EC 2.4.1.63
Class: Transferases > Glycosyltransferases > Hexosyltransferases
Systematic name: UDP-glucose:2-hydroxy-2-methylpropanenitrile beta-D-glucosyltransferase
Also called: uridine diphosphoglucose-ketone glucosyltransferase; uridine diphosphate-glucose-ketone cyanohydrin beta-glucosyltransferase; UDP glucose ketone cyanohydrin glucosyltransferase; UDP-glucose:ketone cyanohydrin beta-glucosyltransferase; uridine diphosphoglucose-ketone cyanohydrin glucosyltransferase

Reaction:
UDP-glucose + 2-hydroxy-2-methylpropanenitrile = UDP + linamarin

Reactions in KEGG:
UDP-glucose + Cyanohydrin <=> Cyanoglycoside + UDP (R04948)
(2R)-2-Hydroxy-2-methylbutanenitrile + UDP-glucose <=> UDP + Lotaustralin (R10037)
UDP-glucose + Acetone cyanohydrin <=> UDP + Linamarin (R03625)

Substrates:
UDP-glucose; 2-hydroxy-2-methylpropanenitrile

Products:
UDP; linamarin

Pathways:
Cyanoamino acid metabolism (map00460)
Metabolic pathways (map01100)
Biosynthesis of secondary metabolites (map01110)

Comment:
The enzyme glucosylates the cyanohydrins of butanone and pentan-3-one as well as that of acetone.

History:
EC 2.4.1.63 created 1972

References:
Hahlbrock K and Conn EE. The biosynthesis of cyanogenic glycosides in higher plants. I. Purification and properties of a uridine diphosphate-glucose-ketone cyanohydrin beta-glucosyltransferase from Linum usitatissimum L. J Biol Chem 245:917-22 (1970) PMID:5417265
